# SAGA complex, KAT2B variant
Organism: Homo sapiens
Complex Portal accession: CPX-6802
Also called: SPT-ADA-GCN5 acetyltrasferase complex; STAGA complex; SPT3-TAF9-GCN5 acetyltransferase complex

A transcriptional co-activator complex that preferably acetylates histone H3 and possibly H4. Acetyl-CoA-dependent and appears to require the presence of ATP-dependent chromatin remodeling factors to enable its coactivator activity. Recruited to the promoter region by co-operatively binding to factors such as MYC (P01106) and TP53 (P04637). Also has histone H2A and H2B deubiquitinase activity which counteracts heterochromatin silencing. Interacts with the UV-damaged DNA binding proteins DDB1 (Q16531) and DDB2 (Q92466), suggesting possible roles in transcription-coupled pre-mRNA splicing and DNA damage repair.

Properties: Organized into several functional submodules: a structural core including the activator binding module and consisting of TRRAP, TADA1, SUPT3H, SUPT20H, SUPT7L and the TAF subunits, a histone acetyltransferase (HAT) module consisting of ADA2B, ADA3, KAT2B and SGF29, a histone deubiquitinase (DUB) module consisting of ATXN7, ATXN7L3, ENY2 and USP22, and a splicing module consisting of SF3B3 and SF3B5. Inclusion of SF3B5 is based on orthology from Drosophila melanogaster (PMID:27185460).

Gene Ontology: positive regulation of transcription, DNA-templated (GO:0045893); zinc ion binding (GO:0008270); regulation of DNA repair (GO:0006282); transcription coactivator activity (GO:0003713); p53 binding (GO:0002039); transcription coactivator binding (GO:0001223); regulation of RNA splicing (GO:0043484); SAGA complex (GO:0000124); cysteine-type deubiquitinase activity (GO:0004843)

Components:
1. zinc atom (CHEBI:27363)
2. ATXN7 (Ataxin-7, UniProt O15265)
3. SUPT3H (Transcription initiation protein SPT3 homolog, UniProt O75486)
4. TADA3 (Transcriptional adapter 3, UniProt O75528)
5. TAF5L (TAF5-like RNA polymerase II p300/CBP-associated factor-associated factor 65 kDa subunit 5L, UniProt O75529)
6. SUPT7L (STAGA complex 65 subunit gamma, UniProt O94864)
7. TAF10 (Transcription initiation factor TFIID subunit 10, UniProt Q12962)
8. ATXN7L3 (Ataxin-7-like protein 3, UniProt Q14CW9)
9. SF3B3 (Splicing factor 3B subunit 3, UniProt Q15393)
10. TAF12 (Transcription initiation factor TFIID subunit 12, UniProt Q16514)
11. TAF9 (Transcription initiation factor TFIID subunit 9, UniProt Q16594)
12. TADA2B (Transcriptional adapter 2-beta, UniProt Q86TJ2)
13. SUPT20H (Transcription factor SPT20 homolog, UniProt Q8NEM7)
14. KAT2B (Histone acetyltransferase KAT2B, UniProt Q92831)
15. TADA1 (Transcriptional adapter 1, UniProt Q96BN2)
16. SGF29 (SAGA-associated factor 29, UniProt Q96ES7)
17. SF3B5 (Splicing factor 3B subunit 5, UniProt Q9BWJ5)
18. ENY2 (Transcription and mRNA export factor ENY2, UniProt Q9NPA8)
19. USP22 (Ubiquitin carboxyl-terminal hydrolase 22, UniProt Q9UPT9)
20. TRRAP (Transformation/transcription domain-associated protein, UniProt Q9Y4A5)
21. TAF6L (TAF6-like RNA polymerase II p300/CBP-associated factor-associated factor 65 kDa subunit 6L, UniProt Q9Y6J9)

EC: 2.3.1.48, 3.4.19.12
Rhea reactions: RHEA:21992
Reactome: R-HSA-3322956
hu.MAP: huMAP3_02107.1
Evidence: biological system reconstruction evidence based on inference from background scientific knowledge used in manual assertion (ECO:0005547)
References: PMID 28964624, PMID 32140746, PMID 19114550, PMID 25111486, PMID 18206972, PMID 15115762, PMID 11564863, PMID 18250150, PMID 18936164, PMID 27185460, PMID 32616828, PMID 33004486, PMID 34112237